Organism: Arabidopsis thaliana
Source: AraCyc PMN 17

Steps:
1. uridine + H2O => D-ribofuranose + uracil (EC 3.2.2.3)
   enzyme: uridine nucleosidase, encoded by NSH2 (AT1G05620); located in cytosol; evidence: PMID 21235647. Note: NSH2 appears to act as an inosine-specific purine nucleosidase. Attempts to express it in a heterologous system for enzymatic characterization failed, but, overexpression of the NSH2 gene in Arabidopsis thaliana led to more than a doubling of the inosine hydrolysis activity. No other pyrimidine or purine tested in hydrolysis assays appeared to be used as substrates [PMID 21235647]. Transient over-expression of a GFP-tagged version of NSH2 in onion epidermal cells indicates that this enzyme localizes to the cytoplasm. Transcript expression analyses reveal an increase in NSH2 levels in older leaves suggesting that this protein may play a role in purine catabolic processes during leaf senescence [PMID 21235647].
   enzyme: uridine ribohydrolase, encoded by URH1 (AT2G36310); evidence: PMID 21235647, 19293370. Note: Uridine ribohydrolase, a critical enzyme for uridine degradation, has only been recently cloned from Arabidopsis An in vitro assay with the recombinant protein revealed that uridine is the preferred substrate CITS: [19293370]|.. xanthosine was also somewhat favored with a maximal catalytic activity only about 6-fold lower than for uridine [PMID 21235647]. Inosine was hydrolyzed at a much lower rate, and adenosine was even less effective as a substrate. NSH1/URH1 can also act on methyluridine [PMID 21235647]. Cytidine was not metabolized as a substrate [PMID 19293370]. Arabidopsis NSH1 over-expression mutants have an increased capability to degrade imported uridine. miRNA- repressed mutants had decreased ability to degrade uridine [PMID 19293370].
   enzyme: uridine nucleosidase, encoded by URH1 (AT2G36310); evidence: PMID 21235647, 19293370. Note: Uridine ribohydrolase, a critical enzyme for uridine degradation, has only been recently cloned from Arabidopsis An in vitro assay with the recombinant protein revealed that uridine is the preferred substrate CITS: [19293370]|.. xanthosine was also somewhat favored with a maximal catalytic activity only about 6-fold lower than for uridine [PMID 21235647]. Inosine was hydrolyzed at a much lower rate, and adenosine was even less effective as a substrate. NSH1/URH1 can also act on methyluridine [PMID 21235647]. Cytidine was not metabolized as a substrate [PMID 19293370]. Arabidopsis NSH1 over-expression mutants have an increased capability to degrade imported uridine. miRNA- repressed mutants had decreased ability to degrade uridine [PMID 19293370].
   follows step 3
2. 5-phospho-α-D-ribose 1-pyrophosphate + uracil => pyrophosphate + UMP (EC 2.4.2.9)
   enzyme: uracil phosphoribosyltransferase, encoded by AT3G53900; located in plastid; evidence: PMID 19563437. Note: Six homologous genes are predicted to encode proteins with uracil phosphoribosyltransferase (UPRT) domains in Arabidopsis thaliana. Five of the six genes are very similar to each other, and encode dual-domain proteins, with the N-terminal encoding a uridine kinase. These genes were named UKL1 through UKL5 (for UK-like). The 6th gene, UPP, encodes a mono-domain UPRT protein. Assays performed with all six genes and Escherichia coli mutants lacking the genes pyrF (responsible for the last step of the de novo pyrimidine synthesis pathway), udp (uridine phosphorylase) and upp (UPRT) tested which of these genes could enable the mutant to grow with uracil as the sole pyrimidine sourcere. The results showed clearly that only the UPP gene was able to restore such growth [PMID 19563437]. Furthermore, characterization of T-DNA insertion mutants for the UPP, UKL1, UKL2 and UKL3 genes showed that the disruption of the single UPP gene is sufficient to abolish UPRT function in Arabidopsis thaliana [PMID 19563437]. Thus, it is believed that the UPRT domains of the UKL1-UKL5 genes are inactive, and that UPP is the only active UPRT in Arabidopsis thaliana. Using a translational fusion between the first 125 amino acids of the UPP protein and the green fluorescent protein it was shown that the protein is targeted to plastids [PMID 19563437].
   enzyme: uracil phosphoribosyltransferase, encoded by AT4G26510, AT3G27440
   enzyme: uridine kinase/uracil phosphoribosyltransferase, encoded by AT5G40870; evidence: PMID 17143579. Note: The cDNA encoding a bifunctional enzyme expressing both uridine activity (UK) and uracil phosphoribosyltransferase activity (UPRT) has been identified in Arabidopsis thaliana. The uridine kinase activity was found in the N-terminal region whereas the uracil phosphoribosyltransferase activity was located in the C-terminal region. The molecular function of UK, i.e. catalyzing the formation of uridine 5'-monophosphate (UMP) from uridine and adenine 5'-triphosphate (ATP) and UPRT, i.e. catalyzing the formation of UMP from uracil and phosphoribosyl-alpha-1-pyrophosphate (PRPP), respectively was confirmed in mutants and double mutants of E. coli. These mutants were unable to express UK and/or UPRT activities and therefore unable to use either the uracil compound equivalent 5-fluorouracil (5-FU) or the uridine compound equivalent 5-fluorouridine (5-FD). Wildtype bacteria treated with this compounds show severely retarded growth and this phentotype could be rescued from the unimpaired mutants by transgenic expressing the corresponding AtUT/UPRT1 gene from Arabidopsis thalaiana. The same results were obtained by expression of the single UT or UPRT domains from AtUT/UPTR1 in those mutants. In addition, Arabidopsis wildtype plants also show a retardation growth phenotype and a severe loss of chlorophyll after treatment with 5-FU and 5-FD whereas an Arabidopsis T-DNA insertion mutant defective in the corresponding gene (At5g40870, AtUT/UPRT1) was not impaired at all [PMID 17143579].
3. UMP + H2O => uridine + phosphate (EC 3.1.3.5)
   no enzyme is linked to this step in the database
   follows step 4
4. uridine + GTP => H+ + UMP + GDP (EC 2.7.1.48)
   enzyme: uridine kinase/uracil phosphoribosyltransferase, encoded by AT5G40870; evidence: PMID 17143579. Note: The cDNA encoding a bifunctional enzyme expressing both uridine activity (UK) and uracil phosphoribosyltransferase activity (UPRT) has been identified in Arabidopsis thaliana. The uridine kinase activity was found in the N-terminal region whereas the uracil phosphoribosyltransferase activity was located in the C-terminal region. The molecular function of UK, i.e. catalyzing the formation of uridine 5'-monophosphate (UMP) from uridine and adenine 5'-triphosphate (ATP) and UPRT, i.e. catalyzing the formation of UMP from uracil and phosphoribosyl-alpha-1-pyrophosphate (PRPP), respectively was confirmed in mutants and double mutants of E. coli. These mutants were unable to express UK and/or UPRT activities and therefore unable to use either the uracil compound equivalent 5-fluorouracil (5-FU) or the uridine compound equivalent 5-fluorouridine (5-FD). Wildtype bacteria treated with this compounds show severely retarded growth and this phentotype could be rescued from the unimpaired mutants by transgenic expressing the corresponding AtUT/UPRT1 gene from Arabidopsis thalaiana. The same results were obtained by expression of the single UT or UPRT domains from AtUT/UPTR1 in those mutants. In addition, Arabidopsis wildtype plants also show a retardation growth phenotype and a severe loss of chlorophyll after treatment with 5-FU and 5-FD whereas an Arabidopsis T-DNA insertion mutant defective in the corresponding gene (At5g40870, AtUT/UPRT1) was not impaired at all [PMID 17143579].

Genes (15): URH2, URH1, UPP, UKL4, UKL5, UK/UPRT1, AT2G38680, AT2G23890, AT4G14930, AT1G75210, AT5G48960, AT1G72880, SAL1, UKL2, UKL3

The pathway described above is: pyrimidine salvage pathway

Identifier: PWYQT-4445
Pathway class: Pyrimidine Nucleotide Biosynthesis
Linked pathways: 5-phospho-α-D-ribose 1-pyrophosphate -> PRPP biosynthesis
References: PMID 5075284, 16669783, 15820655, 14977572, 9490773, 17143579, 15806101, 14593172

Summary:
General background: Pyrimidine nucleotide are essential compounds required in a plethora of metabolic events that ensure normal growth, development and reproduction of plants [PMID 16669783]. As true for the nucleotides fabricated in the superpathway of purine nucleotides de novo biosynthesis I pyrimidines are produced in a energy consuming biosynthetic pathway (see UMP biosynthesis I), hence plants have developed ways to recycle nucleosides and components in metabolic low-cost pathways such as in the pyrimidine salvage pathway (this pathway). It appears that a tight correlation exists in plants which connects pyrimidine de novo biosynthesis and salvage pathway in a coordinately regulated manner [PMID 15820655]. When cells are at rest the demand for nucleotides can be generally satisfied by reusing preformed nucleosides and bases through the corresponding salvage pathways. It has also been reported that in time of high requisition such as germination, pollen tube growth, flowering, and seed set the salvage pathway appears to be the preferred source for nucleotide production during the first few hours which only later on switches over to the de novo biosynthesis of pyrimidine nucleotides [PMID 14977572]. About the pathway: Uridine 5'-monophosphate (UMP) is the end product of the de novo biosynthesis. UMP can be recycled via two compounds involved in pyrimidine metabolism, i.e. the base uracil and the nucleoside uridine. Uracil is the only base that can be directly reused whereas pyrimidine nucleosides such as uridine and cytidine are restored to their corresponding nucleotides UMP and CMP, respectively [PMID 9490773]. The only enzyme that has been functionally characterized in the Arabidopsis pathway is the bi-functional uridine kinase/ uracil phosphoribosyltransferase (AtUK/UPRT1). The uridine kinase activity was found in the N-terminal region of the gene whereas the uracil phosphoribosyltransferase activity was located in the C-terminal region. The molecular function of UK, i.e. catalyzing the formation of uridine 5'-monophosphate (UMP) from uridine and adenine 5'-triphosphate (ATP) and UPRT, i.e. catalyzing the formation of UMP from uracil and phosphoribosyl-α-1-pyrophosphate (PRPP), respectively was confirmed in mutants and double mutants of E. coli [PMID 17143579]. It has been shown that certain enzymes involved in salvage pathways e.g. uracil phosphoribosyltransferase (UPRT) exist in small gene families in plants with the isoforms being differentially expressed either in the cytosol or plastids [PMID 15806101] [PMID 14593172]. The two other enzymes of the Arabidopsis pyrimidine salvage pathway, i.e. the pyrimidin specific 5'-nucleotidase (EC 3.1.3.5) and the uridine nucleosidase (EC 3.2.2.3) have not yet been cloned and remain to be characterized.
